hexadecanoate + 2 Fe(II)-[cytochrome b5] + O2 + 2 H(+) = (R)-2-hydroxyhexadecanoate + 2 Fe(III)-[cytochrome b5] + H2O
Rhea reaction RHEA:38551

Left side:
- hexadecanoate: CHEBI:7896; formula C16H31O2, charge -1; SMILES CCCCCCCCCCCCCCCC(=O)[O-]
- O2 [dioxygen]: CHEBI:15379; formula O2, charge 0; SMILES O=O
- 2 x Fe(II)-[cytochrome b5]: GENERIC:10438; reactive part Fe(2+) (CHEBI:29033)
- 2 x H(+) [hydron]: CHEBI:15378; formula H, charge 1; SMILES [H+]
Right side:
- (R)-2-hydroxyhexadecanoate: CHEBI:75927; formula C16H31O3, charge -1; SMILES CCCCCCCCCCCCCC[C@@H](O)C(=O)[O-]
- H2O [water]: CHEBI:15377; formula H2O, charge 0; SMILES O
- 2 x Fe(III)-[cytochrome b5]: GENERIC:10439; reactive part Fe(3+) (CHEBI:29034)
Reaction SMILES (left to right): CCCCCCCCCCCCCCCC(=O)[O-].[Fe+2].[Fe+2].O=O.[H+].[H+]>>CCCCCCCCCCCCCC[C@@H](O)C(=O)[O-].[Fe+3].[Fe+3].[H]O[H]
Status: approved, chemically balanced.
Gene Ontology function: GO:0120520 free fatty acid 2-hydroxylase activity
Specific form of: a 1,2-saturated fatty acid + 2 Fe(II)-[cytochrome b5] + O2 + 2 H(+) = a (R)-2-hydroxy fatty acid + 2 Fe(III)-[cytochrome b5] + H2O (RHEA:38855)

Enzymes curated in Swiss-Prot (4 proteins, 4 organisms):
- Homo sapiens (Human): FA2H, Fatty acid 2-hydroxylase (Q7L5A8; physiological direction left-to-right; experimental; PMID:22517924, PMID:15337768)
- Mus musculus (Mouse): Fa2h, Fatty acid 2-hydroxylase (Q5MPP0; physiological direction left-to-right; experimental; PMID:22517924)
- Macaca fascicularis (Crab-eating macaque) (Cynomolgus monkey): FA2H, Fatty acid 2-hydroxylase (Q4R4P4; physiological direction left-to-right; by similarity)
- Rattus norvegicus (Rat): Fa2h, Fatty acid 2-hydroxylase (Q2LAM0; physiological direction left-to-right; by similarity)

Literature: PMID:15337768, PMID:22517924
